Biosynthesis of O-antigen in Xanthomonas oryzae pv. oryzae

Organism: Xanthomonas oryzae pv. oryzae (NCBI taxon 64187)
Biosynthetic class: saccharide
Locus: AF337647.3
Annotation: completeness unknown, quality questionable.

Compounds
- O-antigen

Genes, in cluster order
- metB (AAK21284.1; 213 aa, + strand): putative cystathionine gamma-lyase. predicted role: biosynthetic, additional
- wxoA (AAK21285.1; 361 aa, + strand): putative sugar nucleotide epimerase/dehydratase. predicted role: biosynthetic, additional; domain order NAD_binding_4
- wxoB (AAK21286.1; 199 aa, + strand): putative glycosyl transferase. predicted role: biosynthetic, additional; domains Glycos_transf_1
- wxoC (AAK21287.1; 225 aa, + strand): putative glycosyl transferase
- wxoD (AAO20851.2; 327 aa, + strand): putative o-antigen acetylase. predicted role: biosynthetic, additional
- AAO20850.1 (439 aa, + strand): putative ISXo8 transposase
- tnpX1 (AAO20849.1; 394 aa, + strand): putative IS1113 transposase. predicted role: other
- AAO20848.1 (115 aa, + strand): truncated putative transposase
- wzt (AAO20847.1; 437 aa, - strand): putative ATP binding protein. predicted role: transport
- wzm (AAO20846.1; 272 aa, - strand): putative ABC transporter system integral membrane protein
- etfA (AAO20845.2; 108 aa, - strand): putative electron transferring flavoprotein alpha subunit

References: PMID 11763133, PMID 15473911